Pathway figure: Noncoding RNAs in Parkinson’s disease: biomarkers and associations with pathogenic pathways
Paper: The role of noncoding RNAs in Parkinson’s disease: biomarkers and associations with pathogenic pathways. Ming-Che Kuo, et al. J Biomed Sci. 2021;28:78. PMC8603508, F1
Possible Homo sapiens genes, matched automatically to the figure's text: DROSHA, TAM, ADAR, DGCR8, TF

Caption: The biogenesis of miRNA, lncRNA, piRNA, circRNA and tRNA-derived fragments. A Several steps are required to produce mature miRNA, including A-to-I nucleotide editing by ADAR, 5’ and 3’ end trimming by Drosha and DGCR8, cleavage of double-stranded precursor miRNA (pre-miRNA) by Dicer through Dicer-dependent pathway or by AGO through Dicer-independent pathway, and finally, formation of miRNA-induced silencing complex (miRISC) with AGO proteins to bind other DNA or RNA targets. Some miRNAs will be modified by the adenosine deaminase (ADAR) proteins which act on double-stranded RNA to do A-to-I editing [148]. Next, two essential enzymes including protein DiGeorge syndrome critical region 8 (DGCR8) and Drosha forms the microprocessor complex and alternatively excise a pre-miRNA and remove the 5’ and 3’ terminals to produce a pre-miRNA duplex [105]. Pre-miRNA duplex in the nucleus is exported to the cytoplasm and is bound by Dicer to cleave the terminal loop to generate a mature miRNA duplex. Therefore, this process produces the isomirs, including 3p, 5p or polymorphic isomirs, which are classified by the arm of their pre-miRNAs [145]. A Genomes transcribed by RNA polymerase II (Pol II) produce mRNA but also lncRNA in both the sense and antisense directions. Most lncRNAs remain in the nucleus, while some of them are exported to the cytoplasm. C The piRNA clusters are a locus that can generate a family of piRNAs from the same single-stranded RNA transcript. PiRNA precursors are cleaved by PIWI proteins. Similar to the AGO protein in miRNAs, PIWI proteins also have three domains: MID, PIWI, and PAZ. D CircRNAs are preferentially generated by the noncanonical head-to-tail splicing of single or multiple exons, a mechanism called “alternative back-splicing (ABS)” by the depleted spliceosome. E Precursor tRNA (pre-tRNA) encoded from the tRNA gene is first trimmed by the endonucleases RNase P and RNase Z at its 5' and 3' ends, forming a cloverleaf-like tertiary structure composed of three stem loops (D loop, anticodon loop, and T loop), undergoing aminoacylation, and ultimately exporting out of the nucleus as a mature tRNA
